# Thrombin-like enzyme halystase (UniProt P81176, HMDBP13499); also called SVTLE, Snake venom serine protease, SVSP

Organism: Gloydius blomhoffii
EC: 3.4.21.-
Specific function: Thrombin-like snake venom serine protease. Cleaves fibrinogen (beta chain of fibrinogen (FGB) and more slowly alpha chain (FGA)) without inducing fibrin clotting and cleaves kininogen to produce bradykinin (KNG), resulting in the reduction of blood pressure.
Domains: Trypsin (PF00089)

## Associated metabolites
Fibrin

## Gene Ontology
Biological process: regulation of blood pressure
Cellular component: extracellular region
Molecular function: toxin activity; serine-type endopeptidase activity

## References
PMID 9546675